Relations of Homo sapiens MMAB in Comparative Toxicogenomics Database, through Pathway Commons
This database curates links between chemicals and genes. Its gene-to-gene pairs are inferred by rule, often only because both genes are linked to the same chemical, so the cited papers may not show a direct effect.

MMAB has its expression controlled by NOG [PMID 27188386].
MMAB has its state changed by AQP7 [PMID 11972053, 32406909]; AQP9 [PMID 11972053, 19341753, 32406909]; AS3MT [PMID 28537708, 32406909]; CTSL [PMID 23968587, 32406909]; GSTO1 [PMID 16930657, 32406909]; OGA; PNP [PMID 12928150, 19248796, 32406909]; SLCO1B1 [PMID 16479312, 32406909].
MMAB is affected by 17beta-estradiol [PMID 22574217]; Bisphenol B [PMID 34186270]; acrylamide [PMID 32763439]; aflatoxin B1 [PMID 20106945, 27153756, 30157460]; all-trans-retinoic acid [PMID 23724009]; arsenite(3-) [PMID 32406909]; atrazine [PMID 22378314]; benzo[a]pyrene [PMID 21871943, 22228805, 26238291, 27901495, 32234424]; bisphenol F [PMID 34186270]; butanal [PMID 26079696]; carbamazepine [PMID 25979313]; cisplatin [PMID 27392435]; copper(II) sulfate [PMID 19549813]; coumestrol [PMID 19167446]; cyclosporin A [PMID 20106945, 25562108]; diethylstilbestrol [PMID 36621641]; dorsomorphin [PMID 27188386]; doxorubicin [PMID 29803840]; enzyme inhibitor [PMID 23301498]; ethyl methanesulfonate [PMID 23649840]; formaldehyde [PMID 23649840]; hydralazine [PMID 17183730]; hydrogen peroxide [PMID 18951874]; ketoconazole [PMID 36621641]; leflunomide [PMID 28988120, 29427785].
MMAB is affected by lithium chloride [PMID 23527032]; mercury dibromide [PMID 26272509, 27188386]; methyl methanesulfonate [PMID 23649840]; methylarsonous acid [PMID 23487506]; methylmercury chloride [PMID 23458150, 28001369]; p-chloromercuribenzoic acid [PMID 26272509, 27188386]; paracetamol [PMID 29067470, 32479839, 33387578]; phenylmercury acetate [PMID 26272509, 27188386]; potassium dichromate [PMID 23718831]; quercetin [PMID 21632981]; sunitinib [PMID 31533062]; theophylline [PMID 18951874]; tunicamycin [PMID 22378314]; valproic acid [PMID 17183730, 17292431, 17963808, 23179753, 25979313, 27188386 and 2 more].
MMAB is in a complex with G3BP1.